Flagellum
Organism: Homo sapiens
Source: UniProt keyword, keyword

Members (218):
ABHD2, ADAM15, ADGB, AK7, AK9, AKAP3, AKAP4, ATP2B4, BBOF1, BBS4, BRWD1, C11orf42, C2CD6, CABCOCO1, CABS1, CABYR, CALM1, CATSPER1, CATSPER2, CATSPER3, CATSPER4, CATSPERB, CATSPERD, CATSPERE, CATSPERG, CATSPERZ, CBY1, CBY3, CCDC146, CCDC181, CCDC34, CCDC38, CCDC42, CCDC65, CFAP107, CFAP119, CFAP126, CFAP141, CFAP144, CFAP161, CFAP20, CFAP210, CFAP251, CFAP276, CFAP36, CFAP43, CFAP44, CFAP45, CFAP47, CFAP52
CFAP53, CFAP58, CFAP61, CFAP65, CFAP68, CFAP69, CFAP70, CFAP74, CFAP77, CFAP90, CFAP95, CFAP99, CIBAR1, CIMAP1A, CIMAP1B, CIMIP2A, CIMIP2B, CIMIP2C, CIMIP3, CIMIP4, CLXN, CT55, CUL3, DAW1, DCDC2C, DLD, DNAAF11, DNAAF19, DNAH1, DNAH17, DNAH2, DNAH7, DNAH8, DNAI4, DNAJB13, DNALI1, DNHD1, DRC1, DRC12, DRC3, DRC7, DUSP21, DUSP3, DYDC1, DYNLT4, EFCAB2, EFCAB6, EFCAB9, EFHB, EFHC1
EFHC2, ENKUR, FBXL13, FHAD1, FLACC1, FSCB, GARIN2, GAS8, HVCN1, HYDIN, IFT27, IFT74, IFT88, IQCA1, IQCD, IQCG, IQUB, IRGC, KCNU1, KIF9, LINC02914, LRRC23, LRRC46, LYZL4, LYZL6, MNS1, MORN5, MROH2B, MT-RNR2, NEK5, NME5, NME7, ODF1, ODF2, PACRG, PIERCE1, PIERCE2, PMFBP1, PRKACA, PTCHD3, QRICH2, RIBC1, RIBC2, ROPN1, ROPN1B, ROPN1L, RPGR, RSPH1, RSPH10B, RSPH10B2
RSPH14, RSPH3, RSPH6A, RSPH9, SAXO1, SAXO4, SCNN1A, SEPTIN10, SEPTIN12, SEPTIN2, SEPTIN4, SEPTIN6, SEPTIN7, SLC22A14, SLC25A31, SLC9B1, SLC9B2, SLC9C1, SORD, SPACA9, SPAG16, SPAG17, SPAG4, SPAG6, SPAG8, SPATA19, SPATA3, SPATA6, SPEF1, SPEF2, SPMIP10, SPMIP11, SPMIP4, SPMIP5, SPMIP6, SPMIP8, SPMIP9, SSNA1, SSX1, STARD10, TCP11, TCTE1, TEKT1, TEKT2, TEKT3, TEKT4, TEKT5, TEKTIP1, TEKTL1, TEX55
TMEM249, TMEM262, TPGS1, TPPP2, TSSK1B, TSSK3, TSSK4, TSSK6, TTC29, TTLL1, TTLL3, TTLL8, TTLL9, TUBA1A, TUBB4B, USP26, WDR19, ZMYND12